Organism: Mus musculus

Receptors in cell-cell communication lists:
- Clca2 (Calcium-activated chloride channel regulator 2): listed by NicheNet v1; predicted
- Derl1 (Derlin-1): listed by NicheNet v1; predicted
- Olfr410: listed by NicheNet v1; predicted
- Olfr720: listed by NicheNet v1; predicted
- Olfr926: listed by NicheNet v1; predicted
- Ryr2 (Ryanodine receptor 2): listed by NicheNet v1; predicted

Ligand: Pcdh1